bisphenol A (part 34 of 39)
Homo sapiens, Comparative Toxicogenomics Database, MeSH C006780

- N-(2-(3H-indol-3-yl)ethyl)-9-isopropyl-2-(5-methyl-3-pyridyl)purin-6-amine inhibits the reaction [bisphenol A promotes the reaction [Benzo(a)pyrene results in decreased cell-substrate adhesion]], in Breast, Cell Line, Tumor (PMID 32670863)
- N-(2-(3H-indol-3-yl)ethyl)-9-isopropyl-2-(5-methyl-3-pyridyl)purin-6-amine inhibits the reaction [bisphenol A results in decreased cell-substrate adhesion], in Breast, Cell Line, Tumor (PMID 32670863)
- 2-aminoethoxydiphenylborane inhibits the reaction [bisphenol A affects cellular calcium ion homeostasis], in Liver, Cell Line, Tumor (PMID 33408296)
- 3-(2,4-dichloro-5-methoxyphenyl)-2-sulfanyl-4(3H)-quinazolinone affects the reaction [bisphenol A affects cellular calcium ion homeostasis], in Embryonic Stem Cells, Myocytes, Cardiac (PMID 31830493)
- bisphenol A affects cellular calcium ion homeostasis, in Embryonic Stem Cells, Myocytes, Cardiac (PMID 31830493)
- bisphenol A affects cellular calcium ion homeostasis, in Liver, Cell Line, Tumor (PMID 33408296)
- bisphenol A affects cellular calcium ion homeostasis, in Neurons, Cell Line, Tumor (PMID 34748853)
- [bisphenol A affects cellular calcium ion homeostasis] which results in increased abundance of Calcium, in Neurons, Cell Line, Tumor (PMID 34748853)
- PPP3CB protein affects the reaction [bisphenol A affects cellular calcium ion homeostasis], in Embryonic Stem Cells, Myocytes, Cardiac (PMID 31830493)
- Verapamil affects the reaction [bisphenol A affects cellular calcium ion homeostasis], in Embryonic Stem Cells, Myocytes, Cardiac (PMID 31830493)
- 2-(2-amino-3-methoxyphenyl)-4H-1-benzopyran-4-one inhibits the reaction [bisphenol A results in decreased cellular metabolic process], in Dermis, Fibroblasts, Cells, Cultured (PMID 34439521)
- 2-(7-(3,4-dimethoxyphenyl)imidazo(1,2-c)pyrimidin-5-ylamino)nicotinamide promotes the reaction [bisphenol A results in decreased cellular metabolic process], in Spleen, B-Lymphocytes, Cell Line (PMID 37257343)
- 3-(4-methylphenylsulfonyl)-2-propenenitrile inhibits the reaction [bisphenol A results in decreased cellular metabolic process], in Dermis, Fibroblasts, Cells, Cultured (PMID 34439521)
- 3-methyladenine inhibits the reaction [bisphenol A results in decreased cellular metabolic process], in Dermis, Fibroblasts, Cells, Cultured (PMID 34439521)
- 3-methyladenine promotes the reaction [bisphenol A results in decreased cellular metabolic process], in Spleen, B-Lymphocytes, Cell Line (PMID 37257343)
- 4-(2-phenyl-5,7-bis(trifluoromethyl)pyrazolo(1,5-a)pyrimidin-3-yl)phenol inhibits the reaction [bisphenol A results in increased cellular metabolic process], in MCF-7 Cells (PMID 30552153)
- 4-(5H-dibenzo(a,d)cyclohepten-5-ylidene)-1-(4-(2H-tetrazol-5-yl)butyl)piperidine inhibits the reaction [bisphenol A results in increased cellular metabolic process], in Prostate, Epithelial Cells (PMID 32753632)
- 4-(5H-dibenzo(a,d)cyclohepten-5-ylidene)-1-(4-(2H-tetrazol-5-yl)butyl)piperidine inhibits the reaction [bisphenol A results in increased cellular metabolic process], in Prostate, Fibroblasts (PMID 32753632)
- [4-(6-bromo-1,3-benzodioxol-5-yl)-3a,4,5,9b-3H-cyclopenta(c)quinoline co-treated with bisphenol A] results in increased cellular metabolic process, in MCF-7 Cells (PMID 33181973)
- 4-(6-bromo-1,3-benzodioxol-5-yl)-3a,4,5,9b-3H-cyclopenta(c)quinoline inhibits the reaction [bisphenol A results in increased cellular metabolic process], in Ovary, Cell Line, Tumor, Spheroids, Cellular (PMID 37610061)
- Ammonium Chloride promotes the reaction [bisphenol A results in decreased cellular metabolic process], in Spleen, B-Lymphocytes, Cell Line (PMID 37257343)
- astaxanthine inhibits the reaction [bisphenol A results in decreased cellular metabolic process], in Dermis, Fibroblasts, Cells, Cultured (PMID 34439521)
- ATG7 protein affects the reaction [bisphenol A results in decreased cellular metabolic process], in Spleen, B-Lymphocytes, Cell Line (PMID 37257343)
- BECN1 protein affects the reaction [bisphenol A results in decreased cellular metabolic process], in Spleen, B-Lymphocytes, Cell Line (PMID 37257343)
- bisphenol A affects cellular metabolic process, in Uterus, Cell Line, Tumor (PMID 30615907)
- bisphenol A affects cellular metabolic process, in MCF-7 Cells (PMID 31916403)
- bisphenol A affects cellular metabolic process, in Thyroid Gland, Cell Line, Tumor (PMID 34910997)
- bisphenol A affects cellular metabolic process, in HT29 Cells (PMID 34743013)
- bisphenol A affects cellular metabolic process, in Insulin-Secreting Cells, Cell Line, Tumor (PMID 35457000)
- bisphenol A affects cellular metabolic process, in Neurons, Cell Line, Tumor, Spheroids, Cellular (PMID 38211720)
- bisphenol A affects the reaction [Tamoxifen results in decreased cellular metabolic process], in MCF-7 Cells (PMID 30467747)
- [bisphenol A co-treated with 2,4,5,2',4',5'-hexachlorobiphenyl co-treated with Benzo(a)pyrene co-treated with perfluorooctane sulfonic acid] results in decreased cellular metabolic process, in Granulosa Cells, Cell Line (PMID 34929288)
- [bisphenol A co-treated with 4-cumylphenol] affects cellular metabolic process, in MCF-7 Cells (PMID 31916403)
- [bisphenol A co-treated with alternariol] results in decreased cellular metabolic process, in Endometrium, Cell Line, Tumor (PMID 31733320)
- [bisphenol A co-treated with cylindrospermopsin] results in decreased cellular metabolic process, in Hep G2 Cells (PMID 32244372)
- [bisphenol A co-treated with Fulvestrant] results in increased cellular metabolic process, in MCF-7 Cells (PMID 33181973)
- [bisphenol A co-treated with KDM2A protein] results in increased cellular metabolic process, in MCF-7 Cells (PMID 37315367)
- [bisphenol A co-treated with Quercetin metabolite] results in decreased cellular metabolic process, in HT29 Cells (PMID 36982678)
- [bisphenol A co-treated with Quercetin] results in decreased cellular metabolic process, in HT29 Cells (PMID 36982678)
- bisphenol A inhibits the reaction [1-(4-(6-bromobenzo(1,3)dioxol-5-yl)-3a,4,5,9b-tetrahydro-3H-cyclopenta(c)quinolin-8-yl)ethanone results in decreased cellular metabolic process], in MCF-7 Cells (PMID 34602561)
- bisphenol A inhibits the reaction [[Acetylcysteine co-treated with ascorbate-2-phosphate] results in increased cellular metabolic process], in Granulosa Cells, Cells, Cultured (PMID 32610363)
- bisphenol A inhibits the reaction [Cytarabine results in decreased cellular metabolic process], in HL-60 Cells (PMID 31714645)
- bisphenol A inhibits the reaction [Daunorubicin results in decreased cellular metabolic process], in HL-60 Cells (PMID 31714645)
- bisphenol A inhibits the reaction [Progesterone results in decreased cellular metabolic process], in MCF-7 Cells (PMID 37009741)
- bisphenol A inhibits the reaction [Vincristine results in decreased cellular metabolic process], in Blood, Cell Line, Tumor (PMID 36181250)
- bisphenol A results in decreased cellular metabolic process, in Fetal Blood, Neural Stem Cells, Cells, Cultured (PMID 31400064)
- bisphenol A results in decreased cellular metabolic process, in Colon, Goblet Cells, Cell Line, Tumor (PMID 30841469)
- bisphenol A results in decreased cellular metabolic process, in Breast, Cell Line, Tumor (PMID 31715268)
- bisphenol A results in decreased cellular metabolic process, in MCF-7 Cells (PMID 31715268)
- bisphenol A results in decreased cellular metabolic process, in Embryonic Stem Cells (PMID 31812737)
- bisphenol A results in decreased cellular metabolic process, in Neural Stem Cells (PMID 31812737)
- bisphenol A results in decreased cellular metabolic process, in Neurons, Cell Line, Tumor (PMID 34748853, 38211720)
- bisphenol A results in decreased cellular metabolic process, in Blood Platelets (PMID 33662508)
- bisphenol A results in decreased cellular metabolic process, in Prostate, Fibroblasts, Cell Line (PMID 34474090)
- bisphenol A results in decreased cellular metabolic process, in Dermis, Fibroblasts, Cells, Cultured (PMID 34439521)
- bisphenol A results in decreased cellular metabolic process, in Liver, Cell Line (PMID 36466761)
- bisphenol A results in decreased cellular metabolic process, in Kidney Tubules, Cell Line (PMID 33841860)
- bisphenol A results in decreased cellular metabolic process, in Podocytes, Cell Line, Transformed (PMID 33024228)
- bisphenol A results in decreased cellular metabolic process, in PC-3 Cells (PMID 31610501)
- bisphenol A results in decreased cellular metabolic process, in Spleen, B-Lymphocytes, Cell Line (PMID 37257343)
- bisphenol A results in decreased cellular metabolic process, in Gingiva, Fibroblasts, Cells, Cultured (PMID 37143426)
- bisphenol A results in decreased cellular metabolic process, in Periodontal Ligament, Cells, Cultured (PMID 37143426)
- bisphenol A results in decreased cellular metabolic process, in HT29 Cells (PMID 36982678)
- bisphenol A results in decreased cellular metabolic process, in HaCaT Cells (PMID 36336871)
- bisphenol A results in decreased cellular metabolic process, in Hep G2 Cells (PMID 36336871)
- bisphenol A results in decreased cellular metabolic process, in Insulin-Secreting Cells, Cell Line, Transformed (PMID 35461094, 35563431)
- bisphenol A results in decreased cellular metabolic process, in Placenta, Trophoblasts, Cell Line (PMID 33916708)
- bisphenol A results in decreased cellular metabolic process, in Osteoblasts, Cell Line (PMID 32963737)
- bisphenol A results in decreased cellular metabolic process, in Urinary Bladder, Cell Line (PMID 38372072)
- bisphenol A results in decreased cellular metabolic process, in Urinary Bladder, Cell Line, Tumor (PMID 38372072)
- bisphenol A results in decreased cellular metabolic process, in Trophoblasts, Cell Line, Transformed (PMID 38326183)
- bisphenol A results in decreased cellular metabolic process, in Ovary, Granulosa Cells, Cell Line, Tumor (PMID 38421590)
- [bisphenol A results in decreased susceptibility to Vincristine] inhibits the reaction [Vincristine results in decreased cellular metabolic process], in Blood, Cell Line, Tumor (PMID 36181250)
- bisphenol A results in increased cellular metabolic process, in Uterus, Muscle, Smooth, Tumor Cells, Cultured (PMID 31016847)
- bisphenol A results in increased cellular metabolic process, in MCF-7 Cells (PMID 30467747, 30552153, 31601247)
- bisphenol A results in increased cellular metabolic process, in Mammary Glands, Human, Cell Line, Tumor (PMID 30467747)
- bisphenol A results in increased cellular metabolic process, in Embryonic Stem Cells (PMID 31830493)
- bisphenol A results in increased cellular metabolic process, in HL-60 Cells (PMID 31714645)
- bisphenol A results in increased cellular metabolic process, in U937 Cells (PMID 31714645)
- bisphenol A results in increased cellular metabolic process, in Hep G2 Cells, Mitochondria (PMID 32363662)
- bisphenol A results in increased cellular metabolic process, in Prostate, Fibroblasts (PMID 32753632)
- bisphenol A results in increased cellular metabolic process, in Prostate, Epithelial Cells (PMID 32753632)
- bisphenol A results in increased cellular metabolic process, in Ovary, Cell Line, Tumor (PMID 37080528)
- bisphenol A results in increased cellular metabolic process, in Ovary, Cell Line, Tumor, Spheroids, Cellular (PMID 37610061)
- bisphenol A results in increased cellular metabolic process, in Uterus, Tumor Cells, Cultured (PMID 36306618)
- bisphenol A results in increased cellular metabolic process, in Breast, Cell Line, Tumor (PMID 39736419)
- Chloroquine inhibits the reaction [bisphenol A results in decreased cellular metabolic process], in Trophoblasts, Cell Line, Transformed (PMID 38326183)
- Deferoxamine inhibits the reaction [bisphenol A results in decreased cellular metabolic process], in Trophoblasts, Cell Line, Transformed (PMID 38326183)
- ESR1 protein affects the reaction [bisphenol A affects cellular metabolic process], in Uterus, Cell Line, Tumor (PMID 30615907)
- ESR1 protein affects the reaction [bisphenol A results in increased cellular metabolic process], in MCF-7 Cells (PMID 37315367)
- ferrostatin-1 inhibits the reaction [bisphenol A results in decreased cellular metabolic process], in Trophoblasts, Cell Line, Transformed (PMID 38326183)
- Fulvestrant inhibits the reaction [bisphenol A results in increased cellular metabolic process], in MCF-7 Cells (PMID 31601247)
- [ginger extract results in increased abundance of Oils, Volatile] inhibits the reaction [bisphenol A results in increased cellular metabolic process], in MCF-7 Cells (PMID 33376534)
- GPER1 protein affects the reaction [bisphenol A results in increased cellular metabolic process], in Ovary, Cell Line, Tumor, Spheroids, Cellular (PMID 37610061)
- Hydroxychloroquine promotes the reaction [bisphenol A results in decreased cellular metabolic process], in Spleen, B-Lymphocytes, Cell Line (PMID 37257343)
- IL4 protein inhibits the reaction [bisphenol A inhibits the reaction [Daunorubicin results in decreased cellular metabolic process]], in HL-60 Cells (PMID 31714645)
- IL4 protein inhibits the reaction [bisphenol A results in increased cellular metabolic process], in HL-60 Cells (PMID 31714645)
- IL6 protein affects the reaction [bisphenol A inhibits the reaction [Daunorubicin results in decreased cellular metabolic process]], in HL-60 Cells (PMID 31714645)
- IL6 protein affects the reaction [bisphenol A results in increased cellular metabolic process], in HL-60 Cells (PMID 31714645)
- IL6 protein affects the reaction [bisphenol A results in increased cellular metabolic process], in U937 Cells (PMID 31714645)
- KDM2A protein affects the reaction [ESR1 protein affects the reaction [bisphenol A results in increased cellular metabolic process]], in MCF-7 Cells (PMID 37315367)
- N-(2-cyclohexyloxy-4-nitrophenyl)methanesulfonamide inhibits the reaction [bisphenol A results in increased cellular metabolic process], in Prostate, Epithelial Cells (PMID 32753632)
- N-(2-cyclohexyloxy-4-nitrophenyl)methanesulfonamide inhibits the reaction [bisphenol A results in increased cellular metabolic process], in Prostate, Fibroblasts (PMID 32753632)
- NCOA4 protein affects the reaction [bisphenol A results in decreased cellular metabolic process], in Trophoblasts, Cell Line, Transformed (PMID 38326183)
- U 0126 affects the reaction [bisphenol A affects cellular metabolic process], in HT29 Cells (PMID 34743013)
- WWTR1 protein affects the reaction [bisphenol A results in decreased cellular metabolic process], in Trophoblasts, Cell Line, Transformed (PMID 38326183)
- XBP1 protein affects the reaction [bisphenol A results in increased cellular metabolic process], in Uterus, Tumor Cells, Cultured (PMID 36306618)
- XPO5 protein affects the reaction [bisphenol A results in increased cellular metabolic process], in Ovary, Cell Line, Tumor, Spheroids, Cellular (PMID 37610061)
- YAP1 protein affects the reaction [bisphenol A results in decreased cellular metabolic process], in Trophoblasts, Cell Line, Transformed (PMID 38326183)
- bisphenol A affects cellular respiration, in Urinary Bladder, Cell Line, Tumor (PMID 36011004)
- bisphenol A results in decreased cellular respiration, in Urinary Bladder, Fibroblasts, Cells, Cultured, Mitochondria (PMID 34771623)
- bisphenol A results in increased cellular response to DNA damage stimulus, in MCF-7 Cells (PMID 24901218, 26916392)
- bisphenol A results in increased cellular response to DNA damage stimulus, in Spleen, Lymphocytes, Cell Line (PMID 19591892)
- bisphenol A results in increased cellular response to DNA damage stimulus, in Hep G2 Cells (PMID 31207516)
- bisphenol A results in increased cellular response to DNA damage stimulus, in Colon, Goblet Cells, Cell Line, Tumor (PMID 30841469)
- bisphenol A results in increased cellular response to DNA damage stimulus, in Larynx, Epithelial Cells, Cell Line, Tumor (PMID 30678825)
- [bisphenol A co-treated with Genistein] results in increased cellular response to estrogen stimulus, in HeLa Cells (PMID 24284790)
- bisphenol A affects cellular response to insulin stimulus, in Adipocytes (PMID 34186270)
- bisphenol A results in increased cellular senescence, in Fetus, Lung, Fibroblasts, Cell Line (PMID 29275510)
- bisphenol A results in increased centriole replication, in HeLa Cells (PMID 30980863)
- [bisphenol A results in increased centriole replication] which affects spindle assembly, in HeLa Cells (PMID 30980863)
- 4-(6-bromo-1,3-benzodioxol-5-yl)-3a,4,5,9b-3H-cyclopenta(c)quinoline inhibits the reaction [bisphenol A results in increased centrosome duplication], in HCT116 Cells (PMID 36384894)
- 4-(6-bromo-1,3-benzodioxol-5-yl)-3a,4,5,9b-3H-cyclopenta(c)quinoline inhibits the reaction [bisphenol A results in increased centrosome duplication], in Colon, Cell Line (PMID 36384894)
- 4-(6-bromo-1,3-benzodioxol-5-yl)-3a,4,5,9b-3H-cyclopenta(c)quinoline inhibits the reaction [bisphenol A results in increased centrosome duplication], in Colon, Cell Line, Tumor (PMID 36384894)
- bisphenol A results in increased centrosome duplication, in HCT116 Cells (PMID 36384894)
- bisphenol A results in increased centrosome duplication, in Colon, Cell Line (PMID 36384894)
- bisphenol A results in increased centrosome duplication, in Colon, Cell Line, Tumor (PMID 36384894)
- G36 compound inhibits the reaction [bisphenol A results in increased centrosome duplication], in HCT116 Cells (PMID 36384894)
- G36 compound inhibits the reaction [bisphenol A results in increased centrosome duplication], in Colon, Cell Line (PMID 36384894)
- GPER1 protein affects the reaction [bisphenol A results in increased centrosome duplication], in HCT116 Cells (PMID 36384894)
- GPER1 protein affects the reaction [bisphenol A results in increased centrosome duplication], in Colon, Cell Line (PMID 36384894)
- PLK4 protein affects the reaction [bisphenol A results in increased centrosome duplication], in HCT116 Cells (PMID 36384894)
- bisphenol A affects ceramide metabolic process, in Mesenchymal Stem Cells, Cells, Cultured, Adipocytes (PMID 38048832)
- [bisphenol A affects ceramide metabolic process] which results in increased export of Ceramides, in Mesenchymal Stem Cells, Cells, Cultured, Adipocytes, Extracellular Fluid (PMID 38048832)
- bisphenol A results in increased cholesterol biosynthetic process, in Hep G2 Cells (PMID 31270304)
- SREBF2 protein affects the reaction [bisphenol A results in increased cholesterol biosynthetic process], in Hep G2 Cells (PMID 31270304)
- bisphenol A results in increased chromatin remodeling, in Placenta, Trophoblasts, Cell Line (PMID 33916708)
- bisphenol A results in decreased chromosome localization, in HeLa Cells (PMID 30980863)
- bisphenol A results in decreased chromosome localization, in MCF-7 Cells (PMID 30980863)
- bisphenol A results in decreased chromosome localization, in Breast, Cell Line, Tumor (PMID 30980863)
- [bisphenol A results in decreased mitotic cell cycle process] which results in decreased chromosome localization, in HeLa Cells (PMID 30980863)
- bisphenol A affects circadian rhythm, in Blood, Cell Line, Tumor (PMID 36181250)
- bisphenol A results in decreased cognition (PMID 34788942)
- bisphenol A results in increased cysteine-type peptidase activity, in Insulin-Secreting Cells, Cell Line, Transformed (PMID 35461094, 35563431)
- bisphenol A results in increased cysteine-type peptidase activity, in Placenta, Trophoblasts, Cell Line (PMID 33916708)
- bisphenol A results in increased cysteine-type peptidase activity, in Induced Pluripotent Stem Cells, Hepatocytes (PMID 33312107)
- bisphenol A results in increased cytoplasmic sequestering of transcription factor, in Fetus, Lung, Fibroblasts, Cells, Cultured (PMID 27745655)
- [bisphenol A results in increased cytoplasmic sequestering of transcription factor] which affects the localization of ESR2 protein, in Fetus, Lung, Fibroblasts, Cells, Cultured (PMID 27745655)
- bisphenol A results in decreased decidualization, in Uterus, Stromal Cells, Fibroblasts (PMID 28729173)
- bisphenol A results in decreased dendritic spine maintenance, in Neurons, Cells, Cultured (PMID 30953815)
- Acetylcysteine inhibits the reaction [[bisphenol A results in increased detection of oxidative stress] which results in increased abundance of Reactive Oxygen Species], in Insulin-Secreting Cells, Cell Line, Transformed (PMID 35461094)
- bisphenol A results in increased detection of oxidative stress, in Lung, Fibroblasts, Cell Line (PMID 30678825)
- bisphenol A results in increased detection of oxidative stress, in Stromal Cells (PMID 35940389)
- bisphenol A results in increased detection of oxidative stress, in Kidney Tubules, Proximal, Epithelial Cells, Cells, Cultured (PMID 36206637)
- bisphenol A results in increased detection of oxidative stress, in Insulin-Secreting Cells, Cell Line, Transformed (PMID 35461094)
- bisphenol A results in increased detection of oxidative stress, in Ovary, Granulosa Cells, Cell Line, Tumor (PMID 38421590)
- bisphenol A results in increased detection of oxidative stress, in Colon, Cell Line (PMID 36633214)
- [bisphenol A results in increased detection of oxidative stress] which results in increased abundance of 8-Hydroxy-2'-Deoxyguanosine, in Kidney Tubules, Proximal, Epithelial Cells, Cells, Cultured (PMID 36206637)
- [bisphenol A results in increased detection of oxidative stress] which results in increased abundance of Reactive Oxygen Species, in Insulin-Secreting Cells, Cell Line, Transformed (PMID 35461094)
- [bisphenol A results in increased detection of oxidative stress] which results in increased abundance of Reactive Oxygen Species, in Ovary, Granulosa Cells, Cell Line, Tumor, Intracellular Space (PMID 38421590)
- [bisphenol A results in increased detection of oxidative stress] which results in increased abundance of Reactive Oxygen Species, in Colon, Cell Line (PMID 36633214)
- Calcitriol inhibits the reaction [[bisphenol A results in increased detection of oxidative stress] which results in increased abundance of Reactive Oxygen Species], in Ovary, Granulosa Cells, Cell Line, Tumor, Intracellular Space (PMID 38421590)
- diphenyleneiodonium inhibits the reaction [[bisphenol A results in increased detection of oxidative stress] which results in increased abundance of Reactive Oxygen Species], in Colon, Cell Line (PMID 36633214)
- Melatonin inhibits the reaction [[bisphenol A results in increased detection of oxidative stress] which results in increased abundance of Reactive Oxygen Species], in Colon, Cell Line (PMID 36633214)
- bisphenol A affects developmental process involved in reproduction, in Body Regions (PMID 28750633)
- bisphenol A results in increased DNA catabolic process, endonucleolytic, in Colon, Cell Line (PMID 36633214)
- [bisphenol A results in increased DNA catabolic process, endonucleolytic] which results in increased abundance of 8-Hydroxy-2'-Deoxyguanosine, in Colon, Cell Line (PMID 36633214)
- [bisphenol A results in increased DNA catabolic process, endonucleolytic] which results in increased expression of H2AX protein, in Colon, Cell Line (PMID 36633214)
- diphenyleneiodonium inhibits the reaction [[bisphenol A results in increased DNA catabolic process, endonucleolytic] which results in increased abundance of 8-Hydroxy-2'-Deoxyguanosine], in Colon, Cell Line (PMID 36633214)
- diphenyleneiodonium inhibits the reaction [[bisphenol A results in increased DNA catabolic process, endonucleolytic] which results in increased expression of H2AX protein], in Colon, Cell Line (PMID 36633214)
- Melatonin inhibits the reaction [[bisphenol A results in increased DNA catabolic process, endonucleolytic] which results in increased abundance of 8-Hydroxy-2'-Deoxyguanosine], in Colon, Cell Line (PMID 36633214)
- Melatonin inhibits the reaction [[bisphenol A results in increased DNA catabolic process, endonucleolytic] which results in increased expression of H2AX protein], in Colon, Cell Line (PMID 36633214)
- bisphenol A results in increased DNA endoreduplication, in Trophoblasts, Cell Line (PMID 26027920)
- bisphenol A affects DNA methylation, in Chromosomes (PMID 23590724)
- bisphenol A affects DNA methylation, in Placenta (PMID 36473650)
- [bisphenol A co-treated with decabromobiphenyl ether] results in decreased DNA methylation, in Embryonic Stem Cells, Cell Line, Neurons (PMID 28597690)
- bisphenol A results in decreased DNA methylation, in Embryonic Stem Cells, Cell Line, Neurons (PMID 28597690)
- bisphenol A results in increased DNA methylation, in Fetal Blood (PMID 32763279)
- bisphenol A affects DNA methylation involved in gamete generation, in Spermatozoa (PMID 28582417)
- bisphenol A affects DNA methylation on cytosine within a CG sequence, in Adipose Tissue, Mesenchymal Stem Cells, Cells, Cultured (PMID 29721103)
- bisphenol A affects DNA methylation on cytosine within a CG sequence, in Fetal Blood (PMID 29721103, 31451752)
- bisphenol A affects DNA methylation on cytosine within a CG sequence, in MCF-7 Cells (PMID 31601247)
- bisphenol A affects DNA methylation on cytosine within a CG sequence, in Placenta (PMID 34089743)
- [bisphenol A affects DNA methylation on cytosine within a CG sequence] which affects epigenetic regulation of gene expression, in Fetal Blood, Leukocytes (PMID 33391824)
- [bisphenol A affects DNA methylation on cytosine within a CG sequence] which results in increased methylation of HLA-DRB6 gene, in Placenta (PMID 34089743)
- bisphenol A results in decreased DNA methylation on cytosine within a CG sequence, in Blood (PMID 31906378)
- bisphenol A results in decreased DNA methylation on cytosine within a CG sequence, in Endometrium, Stromal Cells, Cell Line, Transformed (PMID 33022573)
- [bisphenol A results in decreased DNA methylation on cytosine within a CG sequence] which results in decreased methylation of ESR2 exon, in Endometrium, Stromal Cells, Cell Line, Transformed (PMID 33022573)
- [bisphenol A results in decreased DNA methylation on cytosine within a CG sequence] which results in decreased methylation of ESR2 promoter, in Endometrium, Stromal Cells, Cell Line, Transformed (PMID 33022573)
- [bisphenol A results in increased DNA methylation on cytosine within a CG sequence] which results in increased methylation of BDNF gene, in Blood Cells (PMID 34788942)
- [[bisphenol A results in increased DNA methylation on cytosine within a CG sequence] which results in increased methylation of PCDH8 gene] which affects embryonic digit morphogenesis, in Placenta, Fingers (PMID 38898774)
- [[bisphenol A results in increased DNA methylation on cytosine within a CG sequence] which results in increased methylation of RBMXL2 gene] which affects embryonic digit morphogenesis, in Placenta, Fingers (PMID 38898774)
- [[bisphenol A results in increased DNA methylation on cytosine within a CG sequence] which results in increased methylation of SPACA1 gene] which affects embryonic digit morphogenesis, in Placenta, Fingers (PMID 38898774)
- Fulvestrant affects the reaction [bisphenol A affects DNA methylation on cytosine within a CG sequence], in MCF-7 Cells (PMID 31601247)
- TET2 protein inhibits the reaction [bisphenol A results in decreased DNA methylation on cytosine within a CG sequence], in Endometrium, Stromal Cells, Cell Line, Transformed (PMID 33022573)
- bisphenol A results in increased DNA modification, in Spermatozoa (PMID 30626059)
- bisphenol A results in increased DNA replication, in THP-1 Cells (PMID 31011801)
- bisphenol A results in decreased dopaminergic neuron differentiation, in Embryo, Mammalian, Stem Cells (PMID 27271280)
- [bisphenol A results in decreased dopaminergic neuron differentiation] which results in decreased secretion of Dopamine, in Embryo, Mammalian, Stem Cells (PMID 27271280)
- [bisphenol A results in decreased dopaminergic neuron differentiation] which results in decreased secretion of TH protein, in Embryo, Mammalian, Stem Cells (PMID 27271280)
- IGF1 protein inhibits the reaction [bisphenol A results in decreased dopaminergic neuron differentiation], in Embryo, Mammalian, Stem Cells (PMID 27271280)
- [IGF1 protein inhibits the reaction [bisphenol A results in decreased dopaminergic neuron differentiation]] which results in increased secretion of Dopamine, in Embryo, Mammalian, Stem Cells (PMID 27271280)
- [IGF1 protein inhibits the reaction [bisphenol A results in decreased dopaminergic neuron differentiation]] which results in increased secretion of TH protein, in Embryo, Mammalian, Stem Cells (PMID 27271280)
- bisphenol A results in increased dopamine uptake, in Neural Stem Cells, Cell Line, Tumor (PMID 27494678)
- bisphenol A affects embryo implantation, in Endometrium (PMID 34831106)
- [bisphenol A affects regulation of DNA methylation] which affects epigenetic regulation of gene expression, in Leukocytes, Mononuclear (PMID 38338858)
- bisphenol A promotes the reaction [BRAF protein mutant form results in increased epithelial to mesenchymal transition], in Thyroid Epithelial Cells, Cell Line, Transformed (PMID 33469997)
- bisphenol A results in increased epithelial to mesenchymal transition, in Thyroid Epithelial Cells, Cell Line, Transformed (PMID 33469997)
- bisphenol A inhibits the reaction [INS1 protein results in increased ERK1 and ERK2 cascade], in Adipocytes (PMID 24349194)
- bisphenol A results in decreased estradiol secretion, in Cumulus Cells, Cells, Cultured (PMID 31075703)
